RHEA:75247: N-terminal L-prolyl-[protein] + acetyl-CoA = N-terminal N(alpha)-acetyl-L-prolyl-[protein] + CoA + H(+)

Left side:
- N-terminal L-prolyl-[protein]: GENERIC:18495; reactive part L-prolyl group (CHEBI:65251)
- acetyl-CoA [acetyl-CoA(4−)]: CHEBI:57288; formula C23H34N7O17P3S, charge -4; SMILES CC(=O)SCCNC(=O)CCNC(=O)[C@H](O)C(C)(C)COP(=O)([O-])OP(=O)([O-])OC[C@H]1O[C@@H](n2cnc3c(N)ncnc32)[C@H](O)[C@@H]1OP(=O)([O-])[O-]
Right side:
- N-terminal N(alpha)-acetyl-L-prolyl-[protein]: GENERIC:18496; reactive part N-terminal N(alpha)-acetyl-L-proline residue (CHEBI:140859)
- CoA [coenzyme A(4−)]: CHEBI:57287; formula C21H32N7O16P3S, charge -4; SMILES CC(C)(COP(=O)([O-])OP(=O)([O-])OC[C@H]1O[C@@H](n2cnc3c(N)ncnc32)[C@H](O)[C@@H]1OP(=O)([O-])[O-])[C@@H](O)C(=O)NCCC(=O)NCCS
- H(+) [hydron]: CHEBI:15378; formula H, charge 1; SMILES [H+]
Reaction SMILES (left to right): *C(=O)[C@@H]1CCC[NH2+]1.CC(=O)SCCNC(=O)CCNC(=O)[C@H](O)C(C)(C)COP(=O)([O-])OP(=O)([O-])OC[C@H]1O[C@@H](N2C=NC3=C2N=CN=C3N)[C@H](O)[C@@H]1OP(=O)([O-])[O-]>>*C(=O)[C@]1([H])CCCN1C(C)=O.CC(C)(COP(=O)([O-])OP(=O)([O-])OC[C@H]1O[C@@H](N2C=NC3=C2N=CN=C3N)[C@H](O)[C@@H]1OP(=O)([O-])[O-])[C@@H](O)C(=O)NCCC(=O)NCCS.[H+]
Status: approved, chemically balanced.
Gene Ontology function: GO:0004596 protein-N-terminal amino-acid acetyltransferase activity
Specific form of: an N-terminal L-alpha-aminoacyl-[protein] + acetyl-CoA = N-terminal N(alpha)-acetyl-L-alpha-aminoacyl-[protein] + CoA + H(+) (RHEA:21028)

Enzymes curated in Swiss-Prot (1 proteins, 1 organisms):
- Arabidopsis thaliana (Mouse-ear cress): GNAT7, GCN5-related N-acetyltransferase 7, chloroplastic (Q94AC8; experimental; PMID:32633465)

Literature: PMID:32633465
